MNXR158022: 3 hydroxyacyl CoA dehydrogenase 3 oxo 4Z hexadecenyl CoA

Reaction: S 3 hydroxy 4Z hexadecenyl CoA (MNXM1091800) + NAD(+) (MNXM8) = 3 oxo 4Z hexadecenyl CoA (MNXM1091889) + NADH (MNXM10)
Not balanced or not checked.
Compounds:
- S 3 hydroxy 4Z hexadecenyl CoA (MNXM1091800; biggM:3hhdd4coa)
- NAD(+) (MNXM8; chebi:57540), C21H26N7O14P2, charge -1, SMILES NC(=O)C1=CC=C[N+]([C@@H]2O[C@H](COP(=O)([O-])OP(=O)([O-])OC[C@H]3O[C@@H](N4C=NC5=C4N=CN=C5N)[C@H](O)[C@@H]3O)[C@@H](O)[C@H]2O)=C1
- 3 oxo 4Z hexadecenyl CoA (MNXM1091889; biggM:3ohdd4coa)
- NADH (MNXM10; chebi:57945), C21H27N7O14P2, charge -2, SMILES NC(=O)C1=CN([C@@H]2O[C@H](COP(=O)([O-])OP(=O)([O-])OC[C@H]3O[C@@H](N4C=NC5=C4N=CN=C5N)[C@H](O)[C@@H]3O)[C@@H](O)[C@H]2O)C=CC1

The same reaction in each source database:
- BiGG HACD28i (3 hydroxyacyl CoA dehydrogenase 3 oxo 4Z hexadecenyl CoA): H+ + Nicotinamide adenine dinucleotide - reduced + 3 oxo  4Z  hexadecenyl CoA = Nicotinamide adenine dinucleotide + S  3 hydroxy  4Z  hexadecenyl CoA
